Substance interaction with the lung resident cell membrane components leads to Systemic acute phase response
Key event relationship 2959, AOP-Wiki
Upstream event: Substance interaction with the lung resident cell membrane components
Downstream event: Systemic acute phase response

Taxa (evidence): mouse (high), human (high)
Life stages: All life stages (high)
Sex: Male (high), Female (high)

Part of:
- Substance interaction with lung resident cell membrane components leading to atherosclerosis via acute phase response (AOP 237)

Description:
This KER presents the association between the interaction of stressors with the lung resident cell membrane components (Key event 1495) and the induction of systematic acute phase response (Key event 1439). The evidence of the KER presented is based on animal studies (mice), controlled human studies and epidemiological studies.

Evidence collection:
Targeted literature search focusing on humans and mice.

Biological plausibility:
The biological plausibility is high. Pulmonary inflammation occurs when stressors interact with the airways (Moldoveanu et al., 2009) and acute phase response is induced during a subsequent inflammatory response (Gabay & Kushner, 1999). It has been shown (see table below) that exposure to many different stressors produces a dose-dependent increase of acute phase proteins in blood [i.e. C-reactive protein (CRP) and serum amyloid A (SAA)] in humans and mice.

Empirical evidence:
Inhaled substances including ambient air pollution, lipopolysaccharide or different particulates will interact with the respiratory system, including the cells. Studies showing that inhalation exposure to various agents leads to systemic acute phase response are considered evidence for this KER, even if the specific interaction between the substance and the respiratory system has not been investigated.
The table below presents the evidence for this KER. Exposure through the respiratory system (inhalation or intratracheal instillation) of stressors was considered as interaction with lung resident cell membrane components (Key event 1495), while systemic acute phase response is measured as the concentration of acute phase protein in blood plasma or serum (Key event 1439). The table describes animal studies, where pulmonary exposure to various particles, lipopolysaccharide or the acute phase protein serum amyloid A to increased blood levels of the acute phase protein serum amyloid A as compared to controls. The table also describes controlled human exposure studies, where human volunteers are exposed to various particulate exposures or to clean air, where exposure to particles leads to increased blood levels of acute phase proteins C-reactive protein and/or Serum Amyloid A. Finally, the table also includes an epidemiological study showing association between ambient air pollution assessed as PM2.5 and blood levels of C-reactive protein.
Both animal studies and controlled human studies show dose-response relationship between pulmonary exposure and systemic acute phase response (Saber et al., 2013) (Poulsen, Saber, Mortensen, et al., 2015; Poulsen, Saber, Williams, et al., 2015) (Bengtson et al., 2017) (Monse et al., 2018) (Zhang et al., 2017).
Species | Stressor | Substance interaction with lung residents cell membrane components | Systemic acute phase response | Reference
Mouse | Carbon black nanoparticles | Yes, intratracheal instillation of 162 µg. | Yes, significant increase of plasma serum amyloid A (SAA) at 1 and day 28 after exposure. | (Bourdon et al., 2012)
Mouse | Multiwalled carbon nanotubes | Yes, intratracheal instillation of 18, 54 and 128 µg. | Yes, increased levels of plasma SAA3 after 1 day, with 128 µg. | (Saber et al., 2013)
Mouse | Multiwalled carbon nanotubes (referred as CNTsmall) | Yes, intratracheal instillation of 18, 54 and 162 µg. | Yes, increased plasma SAA3 1, 3 and 28 days after exposure to 162 µg, and 3 days after exposure to 18 and 54 µg. | (Poulsen, Saber, Mortensen, et al., 2015; Poulsen, Saber, Williams, et al., 2015)
Mouse | Multiwalled carbon nanotubes (referred as CNTlarge) | Yes, 18, 54 and 162 µg. intratracheal instillation of | Yes, increased plasma SAA3 1 and 3 days after exposure to 162 µg, and 3 days after exposure to 54 µg. | (Poulsen, Saber, Mortensen, et al., 2015; Poulsen, Saber, Williams, et al., 2015)
Mouse | Graphene oxide | Yes, intratracheal instillation of 18, 54 and 162 µg. | Yes, increased SAA3 plasma levels 3 days after exposure to 54 and 162 µg. | (Bengtson et al., 2017)
Mouse | Multiwalled carbon nanotubes | Yes, intratracheal instillation of 54 µg. | Yes, increased SAA1/2 and SAA3 plasma levels 1 day after exposure to. No change in SAA1/2 and SAA3 28 and 92 days after exposure. | (Poulsen et al., 2017)
Mouse | Multiwalled carbon nanotubes | Yes, intratracheal instillation of 6, 18 and 54 µg. | Yes, increased SAA1/2 plasma levels 1 day after exposure. No change in SAA1/2 28 and 92 days after exposure. Increased SAA3 plasma levels 1 days after exposure. Increased SAA3 plasma levels 28 and 92 days after exposure. | (Poulsen et al., 2017)
Mouse | Carbon black | Yes, intratracheal instillation of 162 µg. | Yes, increased SAA3 plasma levels 1 days after exposure. No change in SAA3 28 and 92 days after exposure. No change in SAA1/2 plasma levels. | (Poulsen et al., 2017)
Mouse | Particulate matter from non-commercial airfield | Yes, intratracheal instillation of 6, 18 and 54 µg. | Yes, increased plasma SAA3 levels after exposure to 54 µg. | (Bendtsen et al., 2019)
Mouse | Diesel exhaust particles | Yes, intratracheal instillation of 18, 54 and 54 µg. | Yes, increased plasma SAA3 levels after exposure to 54 µg. | (Bendtsen et al., 2019)
Mouse | Nanofibrilated celluloses (FINE NFC, BIOCID FINE NFC and AS) | Yes, intratracheal instillation of 6 and 18 µg. | FINE NFC increased plasma SAA3 1 day after exposure to 6 and 18 µg, while AS increased SAA3 after exposure to 18 µg. After 28 days, only 6 µg of FINE NFC increased plasma SAA3. | (Hadrup, Knudsen, et al., 2019)
Mouse | Copper oxide | Yes, intratracheal instillation of 2, 6 and 12 µg. | Yes, increased plasma SAA1/2 level after exposure to 6 µg. | (Gutierrez et al., 2023)
Mouse | Tin dioxide | Yes, intratracheal instillation of 54 and 162 µg. | Yes, increased plasma SAA3 after exposure to 162 µg. | (Gutierrez et al., 2023)
Mouse | Titanium dioxide | Yes, intratracheal instillation of 162 µg. | Yes, increased plasma SAA3 and SAA1/2 after exposure to 162 µg. | (Gutierrez et al., 2023)
Mouse | Carbon black | Yes, intratracheal instillation of 162 µg. | Yes, increased plasma SAA3 and SAA1/2 after exposure to 162 µg. | (Gutierrez et al., 2023)
Mouse | Singlewalled carbon nanotubes | Yes, pharyngeal aspiration of 40 µg. | Yes, increase serum CRP, haptoglobin and SAP 1 day after exposure. | (Erdely et al., 2011)
Mouse | Multiwalled carbon nanotubes | Yes, pharyngeal aspiration of 40 µg. | Yes, increase serum CRP, haptoglobin and SAP 1 day after exposure. No changes after 28 days. | (Erdely et al., 2011)
Mouse | Serum amyloid A | Yes, intratracheal instillation (2 µg) once a week for 10 weeks. | Yes, increased levels of endogenous serum SAA3. | (Christophersen et al., 2021)
Human | Welding fumes | Yes, median exposure to welders (PM2.5) was 1.66 mg/m3 and 0.04 mg/m3 for controls, during 5.3 h. | No changes in serum C reactive protein (CRP) 6 hours after exposure, but significantly increased serum CRP levels 16 hours after welding. | (Kim et al., 2005)
Human | Wood smoke | Yes, 4h exposure to 240-280 µg/m3. | Yes, significant increase in blood SAA after exposure, and 3 and 20 h after exposure, no change in CRP. | (Barregard et al., 2006)
Human | Brazing fumes | Yes, 6h exposure to 1.4, 2 and 2.5 mg/m3. | Yes, increased blood CRP 24h after exposure to 2 and 2.5 mg/m3. | (Brand et al., 2014)
Human | Fumes from welding aluminium | Yes, 6h exposure to 2.5 mg/m3. | Yes, significantly increased blood CRP 24 after exposure. No change after exposure nor a week after exposure. | (Hartmann et al., 2014)
Human | Fumes from welding zinc coated materials | Yes, 6h exposure to 2.5 mg/m3. | Yes, significantly increased blood CRP 24 after exposure. No change after exposure nor a week after exposure. | (Hartmann et al., 2014)
Human | Traffic related particulate matter | Yes, exposure during work hours. | Yes, serum CRP and SAA were significantly and positively associated with increases in exposure. | (Meier et al., 2014)
Human | Fumes from brazing galvanized steel, using aluminum bronze wire | Yes, 6h exposure to 2.5 mg/m3. | Yes, significant increase in serum CRP and SAA 29 h after exposure. No change 6 nor 10 h after exposure. | (Baumann et al., 2016)
Human | Fumes from welding galvanized steel and aluminum, using zinc wire | Yes, 6h exposure to 2 mg/m3. | Yes, significant increase in serum CRP and SAA 29 h after exposure. No change 6 nor 10 h after exposure. | (Baumann et al., 2016)
Human | Fumes from brazing galvanized steel using zinc wire | Yes, 6h exposure to 2 mg/m3. | Yes, significant increase in serum CRP 29 h after exposure. No change 6 nor 10 h after exposure. | (Baumann et al., 2016)
Human | Dust from pulp and paper mill | Yes, exposure during working hours. | Yes, blood CRP, SAA and fibrinogen were significantly and positively associated with the exposure. | (Westberg et al., 2016)
Human | Zinc welding fumes | Yes, 6h exposure to 2.5 mg/m3 | Yes, significant plasma SAA increase at 24 h. No effect at 6h. | (Baumann et al., 2018)
Human | Copper welding fumes | Yes, 6h exposure to 2.5 mg/m3 | Yes, significant plasma SAA increase at 24 h. No effect at 6h. | (Baumann et al., 2018)
Human | Zinc and copper welding fumes | Yes, 6h exposure to 2.5 mg/m3 | Yes, significant plasma SAA increase at 24 h. No effect at 6h. | (Baumann et al., 2018)
Additional empirical evidence can be found in the following links: Additional evidence KER 2959_1 and Additional evidence KER 2959_2.

Uncertainties and inconsistencies:
In animal studies using well-characterized materials, physicochemical characteristics such as size, surface area, surface functionalization, shape, and solubility, affect the magnitude and duration of the acute phase response in mice (Bengtson et al., 2017; Gutierrez et al., 2023; Poulsen et al., 2017).
In controlled human studies, an increase in CRP and/or SAA was observed after exposure to particulate matter (Baumann et al., 2018; Monse et al., 2018; Monse et al., 2021; Walker et al., 2022; Wyatt et al., 2020). However, in some human studies, no exposure-related acute phase response was detected (Andersen, Saber, Clausen, et al., 2018; Andersen, Saber, Pedersen, et al., 2018), maybe due to a low level of exposure (Andersen et al., 2019). The lack of exposure-related systemic acute phase response could be caused by low exposure levels or limited statistical power.
The table below presents inconsistencies for this KER, where substance interaction with lung resident cell membrane components has occurred, while systemic acute phase response was not observed. Exposure through the respiratory system (inhalation or intratracheal instillation) of stressors was considered as interaction with lung resident cell membrane components, while systemic acute phase response is measured as the concentration of acute phase protein in blood plasma or serum.
Species | Stressor | Substance interaction with lung residents cell membrane components | Systemic acute phase response | Reference
Mouse | Diesel exhaust particles | Yes, inhalation of 20 mg/m3 for 90 min, in 4 consecutive days. | No effect. | (Saber et al., 2009, 2013)
Mouse | Carbon black | Yes, inhalation of 20 mg/m3 for 90 min, in 4 consecutive days. | No effect. | (Saber et al., 2009, 2013)
Mouse | Reduced graphene oxide | Yes, intratracheal instillation of 18, 54 and 162 µg. | No, no change in SAA3 plasma concentration 3 days after exposure. | (Bengtson et al., 2017)
Mouse | Crocidolite | Yes, intratracheal instillation of 6 and 18 µg. | No change in SAA1/2 nor SAA3 plasma levels. | (Poulsen et al., 2017)
Mouse | Particulate matter from commercial airport | Yes, intratracheal instillation of 6, 18 and 54 µg. | No change in plasma SAA3. | (Bendtsen et al., 2019)
Mouse | Carbon black | Yes, intratracheal instillation of 54 µg. | No change in plasma SAA3. | (Bendtsen et al., 2019)
Mouse | Uncoated zinc oxide nanoparticles | Yes, intratracheal instillation of 0.2, 0.7 and 2 µg. | No effect on plasma SAA3. | (Hadrup, Rahmani, et al., 2019)
Mouse | Coated zinc oxide nanoparticles | Yes, intratracheal instillation of 0.2, 0.7 and 2 µg. | No effect on plasma SAA3. | (Hadrup, Rahmani, et al., 2019)
Mouse | Zinc oxide | Yes, intratracheal instillation of 0.7 and 2 µg. | No change in plasma SAA3 or SAA1/2 levels. | (Gutierrez et al., 2023)
Mouse | Aluminum oxide | Yes, intratracheal instillation of 18 and 54 µg. | No change in plasma SAA3 or SAA1/2 levels. | (Gutierrez et al., 2023)
Human | Particulate matter and gas from fire extinguishing exercise | Yes, exposure during training exercises. | No change was observed on blood CRP or SAA levels. | (Andersen, Saber, Clausen, et al., 2018)
Human | Gas and particulate matter from firefighting activities | Yes, exposure during firefighting. | No change was observed on blood CRP or SAA levels. | (Andersen, Saber, Pedersen, et al., 2018)
Human | Diesel exhaust | Yes, 6h per day for 3 days. | No change was observed on blood CRP or SAA levels. | (Andersen et al., 2019)

Response-response relationship:
The interaction of insoluble nanomaterials with the lungs (Key event 1495) (measured in dosed surface area: dosed mass multiply by specific surface area) is correlated to serum amyloid A (SAA)3 and SAA1/2 plasma levels (Key event 1439) and the responses show a linear regression, in female C57BL/6J mice 1 day after intratracheal instillation (Gutierrez et al., 2023) (Figure 1 and Figure 2).
The Pearson’s correlation coefficient was 0.92 (p <0.001) between log-transformed dosed surface area (dosed mass multiply by specific surface area) and log-transformed SAA3 plasma levels (Figure 1). The linear regression formula obtained was Log SAA3 = 0.9459 *Log Dosed surface area – 2.854 (p=0.01). In the case SAA1/2, the correlation coefficient was 0.83 (p<0.05) between log-transformed dosed surface area and log-transformed SAA1/2 plasma levels was, and the linear regression formula was Log SAA1/2 = 0.6368 *Log Dosed surface area +0.09524 (p=0.01) (Figure 2) (Gutierrez et al., 2023).
Figure 1. Correlations between pulmonary dosed surface area and SAA3 protein in plasma, 1 day after exposure to nanomaterials. Reproduced from Gutierrez et al. (2023).
Figure 2. Correlations between pulmonary dosed surface area and SAA1/2 protein in plasma, 1 day after exposure to nanomaterials. Reproduced from Gutierrez et al. (2023).

Time scale:
The experimental evidence suggests that a systemic acute phase response occurs relatively fast (hours to 1 day) following pulmonary exposure. Furthermore, epidemiological evidence suggests that during chronic exposure to air pollution, systemic acute phase response is increased in parallel.
In mice, increased serum amyloid A (SAA) protein levels were observed 1 and 3 days after most exposures in a dose-dependent manner (Bourdon et al., 2012; Hadrup, Knudsen, et al., 2019; Poulsen et al., 2017; Poulsen, Saber, Mortensen, et al., 2015; Poulsen, Saber, Williams, et al., 2015). For insoluble particles and fibers, more long-lasting systemic acute phase responses were observed at high dose levels (Bourdon et al., 2012; Hadrup, Knudsen, et al., 2019; Poulsen et al., 2017; Poulsen, Saber, Mortensen, et al., 2015; Poulsen, Saber, Williams, et al., 2015).
For highly soluble metal oxides, a transient systemic acute phase response is observed (Gutierrez et al., 2023). ZnO is an example of a metal oxide which is highly soluble under acidic conditions and therefore undergo dissolution in the lysosomes of macrophages in the lung following pulmonary exposure. In a controlled human study, volunteers were exposed to ZnO for 2 hours at 3 different dose levels. Immediately after end of exposure, blood levels of systemic acute phase proteins SAA and C-reactive protein (CRP) were unaffected by exposure (Monse et al., 2021). 22 h and 2 days post-exposure, , SAA and C-reactive protein were dose-dependently increased compared to exposure to clean air. Three days post-exposure, SAA and CRP levels had returned to base-line. After exposure to zinc oxide, copper oxide or a mix both, SAA levels were elevated 24h after exposure in humans, but not 6h after exposure (Baumann et al., 2018). In an epidemiological study, a positive correlation was observed between air pollution measured as PM2.5 and CRP in blood (Zhang et al., 2017). This suggests that the systemic acute phase response is chronically increased during chronic exposures (for example by living in areas with high levels of air pollution).

Taxonomic applicability:
Systemic acute phase response is measured as elevation of acute phase proteins in humans (both sexes) (mainly C reactive protein and serum amyloid A), and serum amyloid A in mice has been shown after exposure to several stressors (see Empirical evidence). This KER is applicable at all life stages.

References:
Andersen, M. H. G., Frederiksen, M., Saber, A. T., Wils, R. S., Fonseca, A. S., Koponen, I. K., . . . Vogel, U. (2019). Health effects of exposure to diesel exhaust in diesel-powered trains. Part Fibre Toxicol, 16(1), 21. doi:10.1186/s12989-019-0306-4
Andersen, M. H. G., Saber, A. T., Clausen, P. A., Pedersen, J. E., Lohr, M., Kermanizadeh, A., . . . Vogel, U. (2018). Association between polycyclic aromatic hydrocarbon exposure and peripheral blood mononuclear cell DNA damage in human volunteers during fire extinction exercises. Mutagenesis, 33(1), 105-115. doi:10.1093/mutage/gex021
Andersen, M. H. G., Saber, A. T., Pedersen, J. E., Pedersen, P. B., Clausen, P. A., Lohr, M., . . . Moller, P. (2018). Assessment of polycyclic aromatic hydrocarbon exposure, lung function, systemic inflammation, and genotoxicity in peripheral blood mononuclear cells from firefighters before and after a work shift. Environ Mol Mutagen, 59(6), 539-548. doi:10.1002/em.22193
Barregard, L., Sallsten, G., Gustafson, P., Andersson, L., Johansson, L., Basu, S., & Stigendal, L. (2006). Experimental exposure to wood-smoke particles in healthy humans: effects on markers of inflammation, coagulation, and lipid peroxidation. Inhal Toxicol, 18(11), 845-853. doi:10.1080/08958370600685798
Baumann, R., Gube, M., Markert, A., Davatgarbenam, S., Kossack, V., Gerhards, B., . . . Brand, P. (2018). Systemic serum amyloid A as a biomarker for exposure to zinc and/or copper-containing metal fumes. J Expo Sci Environ Epidemiol, 28(1), 84-91. doi:10.1038/jes.2016.86
Baumann, R., Joraslafsky, S., Markert, A., Rack, I., Davatgarbenam, S., Kossack, V., . . . Gube, M. (2016). IL-6, a central acute-phase mediator, as an early biomarker for exposure to zinc-based metal fumes. Toxicology, 373, 63-73. doi:10.1016/j.tox.2016.11.001
Bendtsen, K. M., Brostrom, A., Koivisto, A. J., Koponen, I., Berthing, T., Bertram, N., . . . Vogel, U. (2019). Airport emission particles: exposure characterization and toxicity following intratracheal instillation in mice. Part Fibre Toxicol, 16(1), 23. doi:10.1186/s12989-019-0305-5
Bengtson, S., Knudsen, K. B., Kyjovska, Z. O., Berthing, T., Skaug, V., Levin, M., . . . Vogel, U. (2017). Differences in inflammation and acute phase response but similar genotoxicity in mice following pulmonary exposure to graphene oxide and reduced graphene oxide. PLoS One, 12(6), e0178355. doi:10.1371/journal.pone.0178355
Bourdon, J. A., Halappanavar, S., Saber, A. T., Jacobsen, N. R., Williams, A., Wallin, H., . . . Yauk, C. L. (2012). Hepatic and pulmonary toxicogenomic profiles in mice intratracheally instilled with carbon black nanoparticles reveal pulmonary inflammation, acute phase response, and alterations in lipid homeostasis. Toxicol Sci, 127(2), 474-484. doi:10.1093/toxsci/kfs119
Brand, P., Bauer, M., Gube, M., Lenz, K., Reisgen, U., Spiegel-Ciobanu, V. E., & Kraus, T. (2014). Relationship between welding fume concentration and systemic inflammation after controlled exposure of human subjects with welding fumes from metal inert gas brazing of zinc-coated materials. J Occup Environ Med, 56(1), 1-5. doi:10.1097/JOM.0000000000000061
Christophersen, D. V., Moller, P., Thomsen, M. B., Lykkesfeldt, J., Loft, S., Wallin, H., . . . Jacobsen, N. R. (2021). Accelerated atherosclerosis caused by serum amyloid A response in lungs of ApoE(-/-) mice. FASEB J, 35(3), e21307. doi:10.1096/fj.202002017R
Danielsen, P. H., Bendtsen, K. M., Knudsen, K. B., Poulsen, S. S., Stoeger, T., & Vogel, U. (2021). Nanomaterial- and shape-dependency of TLR2 and TLR4 mediated signaling following pulmonary exposure to carbonaceous nanomaterials in mice. Part Fibre Toxicol, 18(1), 40. doi:10.1186/s12989-021-00432-z
Erdely, A., Liston, A., Salmen-Muniz, R., Hulderman, T., Young, S. H., Zeidler-Erdely, P. C., . . . Simeonova, P. P. (2011). Identification of systemic markers from a pulmonary carbon nanotube exposure. J Occup Environ Med, 53(6 Suppl), S80-86. doi:10.1097/JOM.0b013e31821ad724
Gabay, C., & Kushner, I. (1999). Acute-phase proteins and other systemic responses to inflammation. N Engl J Med, 340(6), 448-454. doi:10.1056/NEJM199902113400607
Gutierrez, C. T., Loizides, C., Hafez, I., Brostrom, A., Wolff, H., Szarek, J., . . . Vogel, U. (2023). Acute phase response following pulmonary exposure to soluble and insoluble metal oxide nanomaterials in mice. Part Fibre Toxicol, 20(1), 4. doi:10.1186/s12989-023-00514-0
Hadrup, N., Knudsen, K. B., Berthing, T., Wolff, H., Bengtson, S., Kofoed, C., . . . Vogel, U. (2019). Pulmonary effects of nanofibrillated celluloses in mice suggest that carboxylation lowers the inflammatory and acute phase responses. Environ Toxicol Pharmacol, 66, 116-125. doi:10.1016/j.etap.2019.01.003
Hadrup, N., Rahmani, F., Jacobsen, N. R., Saber, A. T., Jackson, P., Bengtson, S., . . . Vogel, U. (2019). Acute phase response and inflammation following pulmonary exposure to low doses of zinc oxide nanoparticles in mice. Nanotoxicology, 13(9), 1275-1292. doi:10.1080/17435390.2019.1654004
Hartmann, L., Bauer, M., Bertram, J., Gube, M., Lenz, K., Reisgen, U., . . . Brand, P. (2014). Assessment of the biological effects of welding fumes emitted from metal inert gas welding processes of aluminium and zinc-plated materials in humans. Int J Hyg Environ Health, 217(2-3), 160-168. doi:10.1016/j.ijheh.2013.04.008
Kim, J. Y., Chen, J. C., Boyce, P. D., & Christiani, D. C. (2005). Exposure to welding fumes is associated with acute systemic inflammatory responses. Occup Environ Med, 62(3), 157-163. doi:10.1136/oem.2004.014795
Meier, R., Cascio, W. E., Ghio, A. J., Wild, P., Danuser, B., & Riediker, M. (2014). Associations of short-term particle and noise exposures with markers of cardiovascular and respiratory health among highway maintenance workers. Environ Health Perspect, 122(7), 726-732. doi:10.1289/ehp.1307100
Moldoveanu, B., Otmishi, P., Jani, P., Walker, J., Sarmiento, X., Guardiola, J., . . . Yu, J. (2009). Inflammatory mechanisms in the lung. J Inflamm Res, 2, 1-11. Retrieved from https://www.ncbi.nlm.nih.gov/pubmed/22096348
Monse, C., Hagemeyer, O., Raulf, M., Jettkant, B., van Kampen, V., Kendzia, B., . . . Merget, R. (2018). Concentration-dependent systemic response after inhalation of nano-sized zinc oxide particles in human volunteers. Part Fibre Toxicol, 15(1), 8. doi:10.1186/s12989-018-0246-4
Monse, C., Raulf, M., Jettkant, B., van Kampen, V., Kendzia, B., Schurmeyer, L., . . . Bunger, J. (2021). Health effects after inhalation of micro- and nano-sized zinc oxide particles in human volunteers. Arch Toxicol, 95(1), 53-65. doi:10.1007/s00204-020-02923-y
Poulsen, S. S., Knudsen, K. B., Jackson, P., Weydahl, I. E., Saber, A. T., Wallin, H., & Vogel, U. (2017). Multi-walled carbon nanotube-physicochemical properties predict the systemic acute phase response following pulmonary exposure in mice. PLoS One, 12(4), e0174167. doi:10.1371/journal.pone.0174167
Poulsen, S. S., Saber, A. T., Mortensen, A., Szarek, J., Wu, D., Williams, A., . . . Vogel, U. (2015). Changes in cholesterol homeostasis and acute phase response link pulmonary exposure to multi-walled carbon nanotubes to risk of cardiovascular disease. Toxicol Appl Pharmacol, 283(3), 210-222. doi:10.1016/j.taap.2015.01.011
Poulsen, S. S., Saber, A. T., Williams, A., Andersen, O., Kobler, C., Atluri, R., . . . Vogel, U. (2015). MWCNTs of different physicochemical properties cause similar inflammatory responses, but differences in transcriptional and histological markers of fibrosis in mouse lungs. Toxicol Appl Pharmacol, 284(1), 16-32. doi:10.1016/j.taap.2014.12.011
Saber, A. T., Halappanavar, S., Folkmann, J. K., Bornholdt, J., Boisen, A. M., Moller, P., . . . Wallin, H. (2009). Lack of acute phase response in the livers of mice exposed to diesel exhaust particles or carbon black by inhalation. Part Fibre Toxicol, 6, 12. doi:10.1186/1743-8977-6-12
Saber, A. T., Lamson, J. S., Jacobsen, N. R., Ravn-Haren, G., Hougaard, K. S., Nyendi, A. N., . . . Vogel, U. (2013). Particle-induced pulmonary acute phase response correlates with neutrophil influx linking inhaled particles and cardiovascular risk. PLoS One, 8(7), e69020. doi:10.1371/journal.pone.0069020
Sikkeland, L. I. B., Borander, A. K., Voie, O. A., Aass, H. C. D., Ovstebo, R., Aukrust, P., . . . Ueland, T. (2018). Systemic and Airway Inflammation after Exposure to Fumes from Military Small Arms. Am J Respir Crit Care Med, 197(10), 1349-1353. doi:10.1164/rccm.201709-1857LE
Walker, E. S., Fedak, K. M., Good, N., Balmes, J., Brook, R. D., Clark, M. L., . . . Peel, J. L. (2022). Acute differences in blood lipids and inflammatory biomarkers following controlled exposures to cookstove air pollution in the STOVES study. Int J Environ Health Res, 32(3), 565-578. doi:10.1080/09603123.2020.1785402
Westberg, H., Elihn, K., Andersson, E., Persson, B., Andersson, L., Bryngelsson, I. L., . . . Sjogren, B. (2016). Inflammatory markers and exposure to airborne particles among workers in a Swedish pulp and paper mill. Int Arch Occup Environ Health, 89(5), 813-822. doi:10.1007/s00420-016-1119-5
Westberg, H., Hedbrant, A., Persson, A., Bryngelsson, I. L., Johansson, A., Ericsson, A., . . . Andersson, L. (2019). Inflammatory and coagulatory markers and exposure to different size fractions of particle mass, number and surface area air concentrations in Swedish iron foundries, in particular respirable quartz. Int Arch Occup Environ Health, 92(8), 1087-1098. doi:10.1007/s00420-019-01446-z
Wyatt, L. H., Devlin, R. B., Rappold, A. G., Case, M. W., & Diaz-Sanchez, D. (2020). Low levels of fine particulate matter increase vascular damage and reduce pulmonary function in young healthy adults. Part Fibre Toxicol, 17(1), 58. doi:10.1186/s12989-020-00389-5
Zhang, Z., Chang, L. Y., Lau, A. K. H., Chan, T. C., Chieh Chuang, Y., Chan, J., . . . Qian Lao, X. (2017). Satellite-based estimates of long-term exposure to fine particulate matter are associated with C-reactive protein in 30 034 Taiwanese adults. Int J Epidemiol, 46(4), 1126-1136. doi:10.1093/ije/dyx069